NOX3: pathway-derived functional interactions
Reactome functional interaction network. Organism: Homo sapiens.

NOX3 is functionally linked, without direction, to [same complex, shared input] RAC1, RAC3.
NOX3 is functionally linked, without direction, to [same complex] CYBA, NCF1, NCF2, NOXA1.